MNXR149932: R07468

Reaction: 6-oxocampestanol = 6alpha-hydroxycampestanol
Not balanced or not checked.
Compounds:
- 6-oxocampestanol (MNXM38924; chebi:20747), C28H48O2, charge 0, SMILES CC(C)[C@H](C)CC[C@@H](C)[C@H]1CC[C@H]2[C@@H]3CC(=O)[C@H]4C[C@@H](O)CC[C@]4(C)[C@H]3CC[C@]12C
- 6alpha-hydroxycampestanol (MNXM735260; chebi:20761), C28H50O2, charge 0, SMILES CC(C)[C@H](C)CC[C@@H](C)[C@H]1CC[C@H]2[C@@H]3C[C@H](O)[C@H]4C[C@@H](O)CC[C@]4(C)[C@H]3CC[C@]12C

The same reaction in each source database:
- ModelSEED rxn07300 (R07468): 6alpha-Hydroxycampestanol = 2 H+ + 6-Oxocampestanol
